Relations of Homo sapiens SNORD114-3 in Comparative Toxicogenomics Database, through Pathway Commons

SNORD114-3 is affected by bisphenol A [PMID 31601247]; methylmercury chloride [PMID 28001369]; valproic acid [PMID 29154799].